# thalianol synthase
EC 5.4.99.31
Class: Isomerases > Intramolecular transferases > Transferring other groups
Systematic name: (3S)-2,3-epoxy-2,3-dihydrosqualene mutase (cyclizing, thalianol-forming)
Also called: (S)-2,3-epoxysqualene mutase (cyclizing, thalianol-forming)

Reaction
- (3S)-2,3-epoxy-2,3-dihydrosqualene = thalianol

Reactions in KEGG
- (S)-2,3-Epoxysqualene <=> Thalianol (R09709)

Substrates
- (3S)-2,3-epoxy-2,3-dihydrosqualene

Products
- thalianol

Pathways
- Sesquiterpenoid and triterpenoid biosynthesis (map00909)
- Biosynthesis of secondary metabolites (map01110)

Orthologs
- thalianol synthase (THAS1, K15821): Arabidopsis THAS1

History
- EC 5.4.99.31 created 2011

References
- Fazio GC et al. Genome mining to identify new plant triterpenoids. J Am Chem Soc 126:5678-9 (2004) PMID:15125655
